Operon: dsdC
Species: Escherichia coli K-12 MG1655
Database: RegulonDB 14.5
Location: 2476694-2477629, reverse strand
Promoter sequences: the transcription start is the capital letter

Genes in order:
1. dsdC (b2364): DNA-binding transcriptional dual regulator DsdC

Transcription units:
- dsdC, from promoter dsdCp (sigma70), start -117 from dsdC, sequence aaaaaacaacgcaggctgacaaacgataaaatttgcctttcacatgaggtaaattgcatcAatggagtgatttacatctaa; repressed by NsrR, DsdC-D-serine. Unrated evidence, PMID 3029015, 6246062, 7592420.
